A compound

Properties:
- Formula: C7H15O10P
- Exact mass: 290.0403
- Mol weight: 290.16

Reactions:
- Sedoheptulose 7-phosphate <=> this compound (R05645, EC 5.3.1.28)
- ATP + this compound <=> ADP + D-glycero-beta-D-manno-Heptose 1,7-bisphosphate (R05646, EC 2.7.1.167)

Pathways:
- O-Antigen nucleotide sugar biosynthesis (map00541)
- Metabolic pathways (map01100)
- Biosynthesis of nucleotide sugars (map01250)

Modules:
- ADP-LDmanHep biosynthesis, sedoheptulose-7P => ADP-LDmanHep (M00064)

Name of this compound: D-glycero-beta-D-manno-Heptose 7-phosphate
KEGG compound C07836

Cross-references:
- PubChem: 10038
- ChEBI: 28723
- PDB-CCD: M7B[PDBj]
- J-GLOBAL: J2.185.467K
